# aldose 1-dehydrogenase [NAD(P)+]
EC 1.1.1.359
Class: Oxidoreductases > Acting on the CH-OH group of donors > With NAD+ or NADP+ as acceptor
Systematic name: an aldopyranose:NAD(P)+ 1-oxidoreductase

Reaction:
* an aldopyranose + NAD(P)+ = an aldono-1,5-lactone + NAD(P)H + H+

Reactions in KEGG:
* D-Glucose + NADP+ <=> D-Glucono-1,5-lactone + NADPH + H+ (R07147)
* D-Galactose + NADP+ <=> D-Galactono-1,5-lactone + NADPH + H+ (R01096)
* D-Galactose + NAD+ <=> D-Galactono-1,5-lactone + NADH + H+ (R08544)
* Aldopyranose + NAD+ <=> Aldono-1,5-lactone + NADH + H+ (R10428)
* Aldopyranose + NADP+ <=> Aldono-1,5-lactone + NADPH + H+ (R10429)

Substrates:
* aldopyranose; NAD+; NADP+

Products:
* aldono-1,5-lactone; NADH; NADPH; H+

Pathways:
* Pentose phosphate pathway (map00030)
* Galactose metabolism (map00052)
* Metabolic pathways (map01100)
* Biosynthesis of secondary metabolites (map01110)

Comment:
* The enzyme from the archaeon Sulfolobus solfataricus shows broad specificity towards aldoses (D-glucose, D-galactose, D-xylose, L-arabinose, 6-deoxy-D-glucose, D-fucose) and can utilize NAD+ and NADP+ with similar catalytic efficiency. It is involved in aldose catabolism via the branched variant of the Entner-Doudoroff pathway.

Orthologs:
* aldose 1-dehydrogenase [NAD(P)+] (ssgdh, K18125)

History:
* EC 1.1.1.359 created 2013

References:
* Giardina P et al. Glucose dehydrogenase from the thermoacidophilic archaebacterium Sulfolobus solfataricus. Biochem J 239:517-22 (1986) PMID:3827812
* Smith LD et al. Purification and characterization of glucose dehydrogenase from the thermoacidophilic archaebacterium Thermoplasma acidophilum. Biochem J 261:973-7 (1989) PMID:2803257
* Lamble HJ et al. Metabolic pathway promiscuity in the archaeon Sulfolobus solfataricus revealed by studies on glucose dehydrogenase and 2-keto-3-deoxygluconate aldolase. J Biol Chem 278:34066-72 (2003) PMID:12824170
* Theodossis A et al. Preliminary crystallographic studies of glucose dehydrogenase from the promiscuous Entner-Doudoroff pathway in the hyperthermophilic archaeon Sulfolobus solfataricus. Acta Crystallogr Sect F Struct Biol Cryst Commun 61:112-5 (2005) PMID:16508107
* Milburn CC et al. The structural basis of substrate promiscuity in glucose dehydrogenase from the hyperthermophilic archaeon Sulfolobus solfataricus. J Biol Chem 281:14796-804 (2006) PMID:16556607
* Haferkamp P et al. An additional glucose dehydrogenase from Sulfolobus solfataricus: fine-tuning of sugar degradation? Biochem Soc Trans 39:77-81 (2011) PMID:21265750
